# Cell division protein FtsQ (ftsQ, UniProt P06136)

Organism: Escherichia coli K-12

## Function
Essential cell division protein. May link together the upstream cell division proteins, which are predominantly cytoplasmic, with the downstream cell division proteins, which are predominantly periplasmic. May control correct divisome assembly.

## Reactions it takes part in
Cell division protein FtsQ => Cell division protein FtsQ